Azinphosmethyl
Xenopus laevis, Comparative Toxicogenomics Database, MeSH D001387

Interactions in context:
- Azinphosmethyl inhibits the reaction [[6-fluorotestosterone co-treated with Norgestrel] binds to and results in increased activity of AR.L protein] (PMID 33049310)
- Azinphosmethyl binds to and results in increased activity of ESR1.L protein (PMID 33049310)
